Membrane trafficking
Organism: Bos taurus. WikiPathways WP3212.
This pathway was inferred from Homo sapiens pathway WP1846 with a 75.0% conversion rate.
Classified as: regulatory pathway

The secretory membrane system allows a cell to regulate delivery of newly synthesized proteins, carbohydrates, and lipids to the cell surface, a necessity for growth and homeostasis. The system is made up of distinct organelles, including the endoplasmic reticulum (ER), Golgi complex, plasma membrane, and tubulovesicular transport intermediates. These organelles mediate intracellular membrane transport between themselves and the cell surface. Membrane traffic within this system flows along highly organized directional routes. Secretory cargo is synthesized and assembled in the ER and then transported to the Golgi complex for further processing and maturation. Upon arrival at the trans Golgi network (TGN),  the cargo is sorted and packaged into post-Golgi carriers that move through the cytoplasm to fuse with the cell surface. This directional membrane flow is balanced by retrieval pathways that bring membrane and selected proteins back to the compartment of origin.Original Pathway at Reactome: http://www.reactome.org/PathwayBrowser/#DB=gk_current&FOCUS_SPECIES_ID=48887&FOCUS_PATHWAY_ID=199991

How the pathway is wired (the order is not curated; it follows the arrows of the diagram):
1. Coatomer:GAP Lattice is converted to Coatomer:ARFGAP1 lattice (Reactome REACT_11138; All of the key components and regulators of the COPI coat (GBF1, Arf1, ArfGAP1 and coatomer) cycle on and off the Golgi membrane. This cycle is required for vesicle formation, but is uncoupled from the actual vesicle release. Continuous membrane binding and release of these molecules enables the COPI lattice to be dynamically modulated. Once the vesicle is released from the Golgi apparatus, this lattice is completely disassociated from the vesicle.; PMID 12379802, 14654841)
2. Coatomer:ARFGAP1 lattice is converted to Coatomer + ARFGAP3 (ARFGAP1) (Reactome REACT_11078; Ultimately the hydrolysis of Arf1-bound GTP, induced by the recruited ArfGAP, allows the inactive Arf1-GDP to diffuse away from the membrane, initiating disassembly of the lattice from the vesicle (Lippincott-Schwartz and Liu 2006).; PMID 16956762)
3. GTP + Sar1b:GDP Complex is converted to GDP + Sar1b:GTP Complex (catalysed by PREB; Reactome REACT_12554; Sar1p-GDP is recruited to the ER membrane by the transmembrane GEF (Guanine nucleotide exchange factor) Sec12, where it is converted to Sar1p-GTP.; PMID 10825291, 10982397)
4. Arf1-GDP + GTP is converted to Arf1-GTP + GDP (catalysed by GBF1; Reactome REACT_11099; The formation of the COPI coat requires membrane recruitment and activation of Arf1. Arf1 activation is normally mediated by guanine nucleotide exchange factors (GEFs) that convert Arf1 to its active GTP-bound state on the membrane. In this reaction that GEF is represented by GBF1.; PMID 10402461)
5. GTP + Arf1-GDP is converted to GDP + Arf1-GTP (catalysed by GBF1; Reactome REACT_14808; ARF1 helps to recruit AP-1 to Golgi membrane. AP-1 is not alone in this process of establishing a docking complex at the trans-Golgi Network. This section of the Golgi membrane will be where the new vesicle will be built and loaded.; PMID 8810314, 9614177)
6. DNM2 + SH3GL2 + Lysosome Destined Cargo:AP-1:Arf1-GTP:beta-Arrestin-1:Vamp Complex + Clathrin Triskelion is converted to Lysosome Destined Cargo:AP-1:Beta-arrestin:Vamp:Clathrin Triskelion:Dynamin:Endophilin Complex + Pi + Arf1-GDP (Reactome REACT_19167; Once the basic components of the docking complex are assembled with one end of AP-1 bound to cargo molecules, the other end binds to clathrin. Clathrin triskelions polymerize into hexagons and pentagons, forming a cage, which leads to membrane deformation. This polymerization step drives the sculpting of the lysosome vesicle. Here only 5 clathrin triskelions are represented, though in reality many more would be involved in sculpting an entire vesicle.; PMID 10394364, 11994746)
7. Lysosome Destined Cargo:AP-1:Beta-arrestin:Vamp:Clathrin Triskelion:Dynamin:Endophilin Complex + GTP is converted to DNM2 + SH3GL2 + Lysosome Cargo:AP-1:Beta-arrestin:Clathrin Triskelion:Vamp Complex + GDP + Pi (catalysed by Lysosome Destined Cargo:AP-1:Beta-arrestin:Vamp:Clathrin Triskelion:Dynamin:Endophilin Complex; Reactome REACT_19194; Dynamin is recruited to the growing lysosome destined vesicle and, under conditions that interfere with its GTPase activity, dynamin forms a collar or ring around the neck of the budding vesicle. It is unclear whether dynamin acts as a mechanochemical transducer to generate fission or as a recruiter to attach other proteins that are directly responsible for the fission step. Lipid-modifying enzymes such as endophilin are also involved in vesicle formation. Endophilin is an acyltransferase that interacts with dynamin and that generates lysophosphatidic acid. The current view is that this reaction produces a negative curvature at the neck of the vesicle.; PMID 8670264, 11604418, 11994746)
8. Lysosome Cargo:AP-1:Beta-arrestin:Clathrin Triskelion:Vamp Complex + ATP + HSC70:Auxillin Complex is converted to Lysosome Cargo + ADP + Vamp + Pi + HSC70:Auxillin Complex + AP-1 Complex + ARRB1 + Clathrin Triskelion (Reactome REACT_19206; The heat shock protein Hsc70 and auxilin, a J-domain containing protein, are responsible for clathrin disassembly through an ATP-dependent reaction. This uncoating step may be a point in the pathway subject to regulation. This final step releases the vesicle from the clathrin cage. The vesicle still contatins a specific Vamp molecule, part of the targeting and fusion mechanism that delivers the vesicle to its ultimate destination. This vesicle also contains its cargo, membrane proteins embeded in the lysosome membrane.; PMID 8524399, 8374173, 16155256, 11994746, 17116749)
9. SNAP23 + STX4 + VAMP2 is converted to SNAP23 + STX4 + VAMP2 (catalysed by Vamp2:SNAP23:Syn4 Secretory granule docking and fusion complex; Reactome REACT_14822; The vamp2 associated vesicle docks and fuses with the plasma membrane.; PMID 11994746)
10. VAMP7 + SNAP23 + STX4 is converted to VAMP7 + SNAP23 + STX4 (catalysed by Vamp7:SNAP23:Syn4 Plasma membrane vesicle docking and fusion complex; Reactome REACT_14778; The lysosomal vesicle is targeted to and fused with the plasma membrane, releasing its contents into the extracellular space.; PMID 11101518, 14993220)
11. VAMP8 + STX4 + SNAP23 is converted to STX4 + SNAP23 + VAMP8 (catalysed by Vamp8:SNAP23:Syn4 Secretory granule docking and fusion complex; Reactome REACT_14821; The vamp8 associated vesicle docks and fuses with the plasma membrane.)
12. ESCRT-I + ESCRT-0/Cargo Complex is converted to ESCRT-0 + ESCRT-I/Cargo Complex (Reactome REACT_27272; Initiation/Cargo Recognition is mediated by ESCRT-0, a heterodimer consisting of Vps27 and Hse1. ESCRT-0 binds Phosphatidyl inositol 3- phosphate (PI3P) on endosomes via a FVYE domain and ubiquitinated cargo via two UIM domains.; PMID 15218037, 14624836)
13. ESCRT-I/Cargo Complex + ESCRT-II is converted to ESCRT-I + ESCRT-II/Cargo Complex (Reactome REACT_27319; ESCRT-0 recruits ESCRT-I and thereby initiates the MVB pathway. Cargo Sorting ESCRT-I is a heterotetramer consisting of Vps23, Vps28, Vps37, and Mvb12. The UEV domain of Vps23 binds ubiquitinated membrane proteins. Vps28 interacts with the GLUE domain of Vps36 in ESCRT-II. Cargo Sorting ESCRT-II is a heterotetramer formed of Vps36, Vps22, and two Vps25 molecules. The GLUE domain of Vps36 binds PI3P, Vps28, and ubiquitinated membrane proteins. Vps25 interacts with Vps20 of ESCRT-III.; PMID 15218037)
14. ESCRT-III + ESCRT-II/Cargo Complex is converted to ESCRT-III/Cargo Complex + ESCRT-II (Reactome REACT_27290; ESCRT-III assembles into a highly ordered filament-like hetero-oligomer. Vps20 nucleates the homo-oligomerization of Snf7 that is capped by Vps24. Vps24 recruits Vps2 and initiates Vps4-dependent ESCRT-III disassembly. ESCRT-III is required for the last steps of MVB sorting, cargo sequestration, and MVB vesicle formation.; PMID 16973552, 16371348)
15. ESCRT-III/Cargo Complex + ATP is converted to Ubiquinated and PIP3 Endosmal Membrane Bound Cargo + CHMP2 + CHMP3 + CHMP7 + Pi + ADP + CHMP4 + CHMP6 (catalysed by Vps/Vta1; Reactome REACT_27184; Disassembly Phase The AAA-ATPase, Vps4 disassembles ESCRT-III and catalyzes the final step of the MVB pathway. The microtubule interacting and trafficking (MIT) domain of Vps4 interacts directly with the C-terminal region of Vps2 (MIM1) and Vps20 (MIM2). The association of Vta1, which contains two MIT domains, greatly enhances the activity of Vps4. Please note that the recomended names of the Vacuolar protein sorting-associated proteins (Vps) are Charged multivesicular body proteins or CHMPs.; PMID 15075231, 11563910)
16. SH3D19 + CLINT1 + Ferritin Complex + PUM1 + Vamp is converted to Golgi-associated vesicle interacting proteins + Vamp (Reactome REACT_19237; Cytosolic proteins are also recruited to the cyctoplasmic face of newly formed vesicles.; PMID 17116749)
17. Cargo:AP-1:Arf1-GTP:beta-Arrestin-1:Vamp Complex + Clathrin Triskelion + DNM2 + SH3GL2 is converted to Cargo:AP-1:Beta-arrestin:Vamp:Clathrin Triskelion:Dynamin:Endophilin Complex + Pi + Arf1-GDP (Reactome REACT_19334; Once the basic components of the docking complex are assembled with one end of AP-1 bound to cargo molecules, the other end binds to clathrin. Clathrin triskelions polymerize into hexagons and pentagons, forming a cage, which leads to membrane deformation. This polymerization step drives the sculpting of the vesicle. The number of clathrin triskelions required to sculpt a vesicle appears to be variable, but has been estimated to require 36 - 60 triskelions assocaited with 30 - 66 AP-1 complexes. Here a ~380 angstroms vesicle is represented with 48 clathrin triskelions and 52 AP-1 complexes.; PMID 10394364, 11994746)
18. Cargo:AP-1:Beta-arrestin:Clathrin Triskelion:Vamp Complex + ATP + HSC70:Auxillin Complex is converted to ADP + Golgi-associated Vesicle Cargo + Vamp + Clathrin Triskelion + AP-1 Complex + ARRB1 + HSC70:Auxillin Complex + Pi (Reactome REACT_19124; The heat shock protein Hsc70 and auxilin, a J-domain containing protein, are responsible for clathrin disassembly through an ATP-dependent reaction. This uncoating step may be a point in the pathway subject to regulation. This final step releases the vesicle from the clathrin cage. The vesicle still contatins a specific Vamp molecule, part of the targeting and fusion mechanism that delivers the vesicle to its ultimate destination. This vesicle also contains its cargo, membrane proteins embeded in the Golgi-associated vesicle membrane.; PMID 8524399, 8374173, 16155256, 11994746, 17116749)
19. Cargo:AP-1:Beta-arrestin:Vamp:Clathrin Triskelion:Dynamin:Endophilin Complex + GTP is converted to Cargo:AP-1:Beta-arrestin:Clathrin Triskelion:Vamp Complex + SH3GL2 + DNM2 + Pi + GDP (catalysed by Cargo:AP-1:Beta-arrestin:Vamp:Clathrin Triskelion:Dynamin:Endophilin Complex; Reactome REACT_19255; Dynamin is recruited to the growing vesicle and, under conditions that interfere with its GTPase activity, dynamin forms a collar or ring around the neck of the budding vesicle. It is unclear whether dynamin acts as a mechanochemical transducer to generate fission or as a recruiter to attach other proteins that are directly responsible for the fission step. Lipid-modifying enzymes such as endophilin are also involved in vesicle formation. Endophilin is an acyltransferase that interacts with dynamin and that generates lysophosphatidic acid. The current view is that this reaction produces a negative curvature at the neck of the vesicle.; PMID 8670264, 11604418, 11994746)
20. TXNDC5 + NAPA + BLOC1S6 + CNO (BLOC1S4) + BLOC1S3 + BLOC1S1(1-125) + DTNBP1 is converted to BLOC-1 Complex (Reactome REACT_19390; The ubiquitously expressed protein complexes, named biogenesis of lysosome-related organelles complex or BLOC are required for normal biogenesis of specialized organelles of the endosomal-lysosomal system, such as melanosomes and platelet dense granules.; PMID 17116749, 15102850)
21. Arf1-GTP + Vamp + Golgi-associated Vesicle Destined Cargo + ARRB1 + AP-1 Complex is converted to Cargo:AP-1:Arf1-GTP:beta-Arrestin-1:Vamp Complex (Reactome REACT_19391; Once AP-1 is recruited to the trans-Golgi Network membrane the complex of functional vesicle building proteins is joined by the cargo that will be within that vesicle. As with other types of vesicles the cargo itself is part of the vesicle development. Here the cargo is destined for the Golgi-associated vesicle membrane. It is at this stage that a specific Synaptobrevin (Vamp) molecule also joins the complex. It should be noted that only certain Vamp molecules will be found with specific cargo molecules on the newly forming vesicles. However here we represent this reaction in bulk, without specific Vamp and cargo molecule pairings.; PMID 11694590, 11994746, 17116749)
22. Arf1-GTP + Lysosome Destined Cargo + ARRB1 + Vamp + AP-1 Complex is converted to Lysosome Destined Cargo:AP-1:Arf1-GTP:beta-Arrestin-1:Vamp Complex (Reactome REACT_19371; Once AP-1 is recruited to the trans-Golgi Network membrane the complex of functional vesicle building proteins is joined by the cargo that will be within that vesicle. As with other types of vesicles the cargo itself is part of the vesicle development. Here the cargo is destined for the lysosome membrane. It is at this stage that a specific Synaptobrevin (Vamp) molecule also joins the complex. It should be noted that only certain Vamp molecules will be found with specific cargo molecules on the newly forming vesicles. However here we represent this reaction in bulk, without specific Vamp and cargo molecule pairings.; PMID 11694590, 11994746, 17116749)
23. Arf1-GTP + Coatomer is converted to Coatomer:Arf1-GTP Complex (Reactome REACT_11243; In models of COPI coat assembly and disassembly, after GBF1 activates Arf1 on membranes, the active form of Arf1 recruits coatomer complexes from the cytoplasm.; PMID 8599108)
24. ARFGAP3 (ARFGAP1) + Coatomer:Arf1-GTP Complex is converted to Coatomer:Arf1-GTP:GAP Complex (Reactome REACT_11111; Once both coatomer and the active form of Arf1 have been recruited to the Golgi membrane surface, ArfGAP joins the complex.; PMID 8533093)
25. SEC13 + SEC31A + Sar1b:GTP:Sec23p:Sec24p is converted to Sar1b:GTP:Sec23p:Sec24p:Sec13p:Sec31p Complex (Reactome REACT_12422; Cytosolic Sec13p-Sec31p complexes bind to pre-bound Sec23p-Sec24p complexes.; PMID 10825291, 10982397)
26. Sec23p:Sec24p Complex + Sar1b:GTP Complex is converted to Sar1b:GTP:Sec23p:Sec24p (Reactome REACT_12393; Sar1p-GTP recruits the cytoplasmic Sec23p-Sec24p complex. Though not represented in the subsequent steps, Sec23p-Sec24p would bind to members of the p24 protein family of possible cargo receptors, and together with Sar1p bind the appropiate v-SNARE, and Rab-GTP.; PMID 10825291, 10982397)
27. Coatomer:Arf1-GTP:GAP Complex is converted to Coatomer:Arf1-GDP:GAP Lattice + Pi (catalysed by ARFGAP3 (ARFGAP1); Reactome REACT_11107; The hydrolysis of Arf1-bound GTP is induced by the recruited ArfGAP.; PMID 15795316)
28. Coatomer:Arf1-GTP:GAP Complex is converted to Coatomer:Arf1-GTP:GAP Lattice (Reactome REACT_11126; Together, the complex of coatomer, Arf1, and ArfGAP assembles into a lattice that concentrates cargo proteins and deforms the membrane. Eventually this membrane pocket forms into a bud that pinches off the membrane, and is released into the cytoplasm (Lippincott-Schwartz and Liu 2006).; PMID 16956762)
29. Sar1b:GTP:Sec23p:Sec24p:Sec13p:Sec31p Complex is converted to Sar1b:Sec23p:Sec24p:Sec13p:Sec31p Complex (Reactome REACT_12610; Once loaded the vesicles become fully sculpted, pinch off from the ER and bud into the cytosol.; PMID 10825291, 10982397)
30. Sar1b:Sec23p:Sec24p:Sec13p:Sec31p Complex is converted to Sec24 + SEC23A + SEC13 + Pi + SEC31A + SAR1B (catalysed by Sar1b:Sec23p:Sec24p:Sec13p:Sec31p Complex; Reactome REACT_12456; Vesicle uncoating is triggered by Sar1p-GTP hydrolysis leaving only the vesicle cargo and the v-SNARE to target the vesicle to the Golgi membrane.; PMID 10825291, 10982397, 17316621)
31. Sar1b:GTP:Sec23p:Sec24p is converted to Pi + Sec23p:Sec24p Complex + Sar1b:GDP Complex (catalysed by Sar1b:GTP:Sec23p:Sec24p; Reactome REACT_12396; Sar1p-GTP hydrolysis is increased 15-30-fold by Sec23p. Sar1p-GDP is released as a result of this hydrolysis and used in further vesicle sculpting cycles. Sar1p-GTP hydrolysis occurs at two critical points during the cycle, first (as represented here) as a proofreading step, insuring that the cargo is loaded. Later in the cycle Sar1p-GTP hydrolysis triggers the uncoating of the budded vesicle.; PMID 10825291, 10982397, 17316621)
32. Coatomer:Arf1-GDP:GAP Lattice is converted to Arf1-GDP + Coatomer:GAP Lattice (Reactome REACT_11073; Inactive Arf1-GDP then diffuses away from the membrane, initiating the disassembly of the lattice.; PMID 15795316)

Also drawn, without a connecting line: SAR1B:GDP [cytosol] complex; GTP [cytosol]:SAR1B complex; SEC24A:SEC24B:SEC24C:SEC24D:SEC23A complex; SEC31A:SEC13 complex; SEC24A:SEC24B:SEC24C:SEC24D:SEC23A:SAR1B complex; ARF1:GDP [cytosol] complex; GTP [cytosol]:ARF1 complex; COPA:COPB1:COPB2:ARCN1:COPE:COPG1:COPZ1 complex; COPA:COPB1:COPB2:ARCN1:COPE:COPG1:COPZ1:ARFGAP3 (ARFGAP1) complex; AP1G1:AP1M1:AP1M2:AP1S1:AP1S2:AP1S3:AP1B1:ARRB1 complex; AP1G1:AP1M1:AP1M2:AP1S1:AP1S2:AP1S3:AP1B1 complex; SH3GL2; CLTC-1 [cytosol]:Clathrin light chain [cytosol] complex; AP1G1:AP1M1:AP1M2:AP1S1:AP1S2:AP1S3:AP1B1:ARRB1:DNM2 complex; HSPA8:DNAJC6 complex; SNAP23:VAMP2:STX4 complex; SNAP23:VAMP7 [lysosomal membrane]:STX4 complex; VAMP8:SNAP23:STX4 complex; VPS28:VPS37A:VPS37B [endosome membrane]:VPS37C:VPS37D:TSG101 complex; STAM:STAM2:HGS complex; RPS27A:UBA52:3xUBB:UBC(1-76) [endosome membrane]:UBC(77-152) [endosome membrane]:UBC(153-228) [endosome membrane]:UBC(229-304) [endosome membrane]:UBC(305-380) [endosome membrane]:UBC(381-456) [endosome membrane]:UBC(457-532) [endosome membrane]:UBC(533-608) [endosome membrane]:UBC(609-684) [endosome membrane]:PI(3,4,5)P3 [endosome membrane] complex; SNF8:VPS25:VPS36 complex; CHMP2A:CHMP2B:CHMP3:CHMP4A:CHMP4B:CHMP4C:CHMP6:CHMP7 complex; PI(3,4,5)P3 [endocytic vesicle membrane]:RPS27A:UBA52:3xUBB:UBC(1-76) [endocytic vesicle membrane]:UBC(77-152) [endocytic vesicle membrane]:UBC(153-228) [endocytic vesicle membrane]:UBC(229-304) [endocytic vesicle membrane]:UBC(305-380) [endocytic vesicle membrane]:UBC(381-456) [endocytic vesicle membrane]:UBC(457-532) [endocytic vesicle membrane]:UBC(533-608) [endocytic vesicle membrane]:UBC(609-684) [endocytic vesicle membrane] complex; VPS4A:VPS4B:CHMP5:VTA1 complex; NAPA:BLOC1S1(1-125) [lysosomal membrane]:BLOC1S3:DTNBP1:BLOC1S6:CNO (BLOC1S4):TXNDC5 complex; FTH1(2-183) [cytosol]:FTL [cytosol] complex; CLTC-1 [cytosol]:Clathrin light chain [cytosol]:DNM2 complex

Members (72): SAR1B, PREB, SEC24A, SEC24B, SEC24C, SEC24D, SEC23A, SEC13, SEC31A, ARF1, GBF1, COPA, COPB1, COPB2, ARCN1, COPE, COPG1, COPZ1, ARFGAP1, SH3GL2, AP1G1, AP1M1, AP1M2, AP1S1, AP1S2, AP1S3, AP1B1, ARRB1, DNM2, HSPA8, DNAJC6, SNAP23, STX4, VAMP2, VAMP7, VAMP8, VPS28, VPS37A, VPS37C, VPS37D, TSG101, STAM, STAM2, HGS, RPS27A, UBA52, UBB, SNF8, VPS25, VPS36, CHMP2A, CHMP2B, CHMP3, CHMP4A, CHMP4B, CHMP4C, CHMP6, CHMP7, VPS4A, VPS4B, CHMP5, VTA1, TXNDC5, NAPA, BLOC1S6, BLOC1S4, BLOC1S3, DTNBP1, SH3D19, CLINT1, FTL [cytosol], PUM1

Compounds: GTP (CHEBI:15996), GDP [cytosol] (CHEBI:17552), GDP (CHEBI:17552), GTP [cytosol] (CHEBI:15996), Pi (CHEBI:18367), ATP (CHEBI:15422), ADP (CHEBI:16761), PI(3,4,5)P3 [endosome membrane] (CHEBI:16618), PI(3,4,5)P3 [endocytic vesicle membrane] (CHEBI:16618)

Linked pathways: Gap junction trafficking and regulation; Translocation of GLUT4 to the Plasma Membrane
Diagram labels: Sar1b:GDP Complex [cytosol]; Sar1b:GTP:Sec23p:Sec24p:Sec13p:Sec31p Complex [endoplasmic reticulum membrane]; Sec24 [ER to Golgi transport vesicle membrane]; Coatomer:Arf1-GTP Complex [Golgi membrane]; Arf1-GDP [cytosol]; Arf1-GTP [Golgi membrane]; AP-1 mu [Golgi membrane]; AP-1 Complex [lysosomal membrane]; HSC70:Auxillin Complex [cytosol]; ESCRT-0/Cargo Complex [endosome membrane]; ESCRT-0 [cytosol]; ESCRT-II [cytosol]; ESCRT-III [cytosol]; Ubiquinated and PIP3 Endosmal Membrane Bound Cargo [endosome membrane]; Vps/Vta1 [cytosol]; AP-1 sigma [Golgi membrane]; Clathrin Triskelion [cytosol]; STAM [cytosol]; CHMP2 [cytosol]; Sar1b:GTP:Sec23p:Sec24p [endoplasmic reticulum membrane]; ubiquitin [endosome membrane]; AP-1 mu [lysosomal membrane]; Sar1b:GTP Complex [endoplasmic reticulum membrane]; Vamp2:SNAP23:Syn4 Secretory granule docking and fusion complex [plasma membrane, secretory granule membrane]; AP-1 Complex [cytosol]; ESCRT-II/Cargo Complex [endosome membrane]; ESCRT-I/Cargo Complex [endosome membrane]; Coatomer [cytosol]; CHMP4 [cytosol]; BLOC-1 Complex [lysosomal membrane]; AP-1 mu [cytosol]; ESCRT-I [endosome membrane]; AP-1 sigma [lysosomal membrane]; Sec23p:Sec24p Complex [cytosol]; Sec24 [cytosol]; Sec23p:Sec24p Complex [endoplasmic reticulum membrane]; AP-1 sigma [cytosol]; Arf1-GDP [Golgi membrane]; Vamp7:SNAP23:Syn4 Plasma membrane vesicle docking and fusion complex [plasma membrane, lysosomal membrane]; Lysosome Destined Cargo:AP-1:Arf1-GTP:beta-Arrestin-1:Vamp Complex [Golgi membrane]; ESCRT-III/Cargo Complex [endosome membrane]; Sec24 [endoplasmic reticulum membrane]; Coatomer:Arf1-GTP:GAP Complex [Golgi membrane]; AP-1 Complex [Golgi membrane]; Lysosome Destined Cargo:AP-1:Beta-arrestin:Vamp:Clathrin Triskelion:Dynamin:Endophilin Complex [Golgi membrane]; Ferritin Complex [cytosol]; FTH1:FTL [cytosol]; Vamp8:SNAP23:Syn4 Secretory granule docking and fusion complex [plasma membrane, secretory granule membrane]; Cargo:AP-1:Beta-arrestin:Vamp:Clathrin Triskelion:Dynamin:Endophilin Complex [Golgi membrane]; Cargo:AP-1:Beta-arrestin:Clathrin Triskelion:Vamp Complex [cytoplasmic vesicle membrane]; Cargo:AP-1:Arf1-GTP:beta-Arrestin-1:Vamp Complex [Golgi membrane]; AP-1 Complex [cytoplasmic vesicle membrane]; Sec13p:Sec31p Complex [endoplasmic reticulum membrane]; Cargo:AP-1:beta-Arrestin-1:Vamp Complex [Golgi membrane]; Lysosome Cargo:AP-1:Beta-arrestin:Clathrin Triskelion:Vamp Complex [lysosomal membrane]; Lysosome Destined Cargo:AP-1:beta-Arrestin-1:Vamp Complex [Golgi membrane]; AP-1 mu [cytoplasmic vesicle membrane]; Ubiquinated and PIP3 Endosmal Membrane Bound Cargo [endocytic vesicle membrane]; Sar1b:Sec23p:Sec24p:Sec13p:Sec31p Complex [ER to Golgi transport vesicle membrane]; AP-1 sigma [cytoplasmic vesicle membrane]; Sec13p:Sec31p Complex [ER to Golgi transport vesicle membrane]; ubiquitin [endocytic vesicle membrane]; Sec23p:Sec24p Complex [ER to Golgi transport vesicle membrane]
Notes on components:
- [Gap junction trafficking and regulation]: Gap junctions are clusters of intercellular channels connecting adjacent cells and permitting the direct exchange of ions and small molecules between cells. These channels are composed of two hemichannels, or connexons, one located on each of the two neighboring cells. Each connexon is composed of 6 trans-membrane protein subunits of the connexin (Cx) family. A gap of approximately 3 nm remains between the adjacent cell membranes, but two connexons interact and dock head-to-head in the extra-cellular space forming a tightly sealed, double-membrane intercellular channel (see Segretain and Falk, 2004). The activity of these intercellular channels is regulated, particularly by intramolecular modifications such as phosphorylation which appears to regulate connexin turnover, gap junction assembly and the opening and closure (gating) of gap junction channels.
- Ferritin Complex: The ferritin complex is an oligomer of 24 subunits with light and heavy chains. The major chain can be light or heavy, depending on the tissue type. The functional molecule forms a roughly spherical shell with a diameter of 12 nm and contains a central cavity into which the insoluble mineral iron core is deposited. Iron metabolism provides a useful example of gene expression translational control. Increased iron levels stimulate the synthesis of the iron-binding protein, ferritin, without any corresponding increase in the amount of ferritin mRNA. The 5?-UTR of both ferritin heavy chain mRNA and light chain mRNA contain a single iron-response element (IRE), a specific cis-acting regulatory sequence which forms a hairpin structure.
- [Translocation of GLUT4 to the Plasma Membrane]: In adipocytes and myocytes insulin signaling causes intracellular vesicles carrying the GLUT4 glucose transporter to translocate to the plasma membrane, allowing the cells to take up glucose from the bloodstream (reviewed in Zaid et al. 2008, Leney and Tavare 2009, Bogan and Kandror 2010, Foley et al. 2011, Hoffman and Elmendorf 2011, Kandror and Pilch 2011). In myocytes muscle contraction alone can also cause translocation of GLUT4.
Though the entire pathway leading to GLUT4 translocation has not been elucidated, several steps are known. Insulin activates the kinases AKT1 and AKT2. Muscle contraction activates the kinase AMPK-alpha2 and possibly also AKT. AKT2 and, to a lesser extent, AKT1 phosphorylate the RAB GTPase activators TBC1D1 and TBC1D4, causing them to bind 14-3-3 proteins and lose GTPase activation activity. As a result RAB proteins (probably RAB8A, RAB10, RAB14 and possibly RAB13) accumulate GTP. The connection between RAB:GTP and vesicle translocation is unknown but may involve recruitment and activation of myosins.
Myosins 1C, 2A, 2B, 5A, 5B have all been shown to play a role in translocating GLUT4 vesicles near the periphery of the cell. Following docking at the plasma membrane the vesicles fuse with the plasma membrane in a process that depends on interaction between VAMP2 on the vesicle and SNAP23 and SYNTAXIN-4 at the plasma membrane.
Literature for components:
- [Gap junction trafficking and regulation]: PMID 15033576, 11737941, 9861669, 11146276
- [Translocation of GLUT4 to the Plasma Membrane]: PMID 21405107, 21216617, 20417083, 19389739, 18570632, 21306486
References:
- Lippincott-Schwartz J, Roberts TH, Hirschberg K. Secretory protein trafficking and organelle dynamics in living cells. . PMID 11031247
- Segretain D, Falk MM. Regulation of connexin biosynthesis, assembly, gap junction formation, and removal. . PMID 15033576
- Bruzzone R. Learning the language of cell-cell communication through connexin channels. . PMID 11737941
- Simon AM, Goodenough DA. Diverse functions of vertebrate gap junctions. . PMID 9861669
- Kelsell DP, Dunlop J, Hodgins MB. Human diseases: clues to cracking the connexin code? . PMID 11146276
- Foley K, Boguslavsky S, Klip A. Endocytosis, recycling, and regulated exocytosis of glucose transporter 4. . PMID 21405107
- Hoffman NJ, Elmendorf JS. Signaling, cytoskeletal and membrane mechanisms regulating GLUT4 exocytosis. . PMID 21216617
- Bogan JS, Kandror KV. Biogenesis and regulation of insulin-responsive vesicles containing GLUT4. . PMID 20417083
- Leney SE, Tavaré JM. The molecular basis of insulin-stimulated glucose uptake: signalling, trafficking and potential drug targets. . PMID 19389739
- Zaid H, Antonescu CN, Randhawa VK, Klip A. Insulin action on glucose transporters through molecular switches, tracks and tethers. . PMID 18570632
- Kandror KV, Pilch PF. The sugar is sIRVed: sorting Glut4 and its fellow travelers. . PMID 21306486
- Stephens DJ, Lin-Marq N, Pagano A, Pepperkok R, Paccaud JP. COPI-coated ER-to-Golgi transport complexes segregate from COPII in close proximity to ER exit sites. . PMID 10825291
- Hammond AT, Glick BS. Dynamics of transitional endoplasmic reticulum sites in vertebrate cells. . PMID 10982397
- Sato K, Nakano A. Mechanisms of COPII vesicle formation and protein sorting. . PMID 17316621
- Claude A, Zhao BP, Kuziemsky CE, Dahan S, Berger SJ, Yan JP, Armold AD, Sullivan EM, Melançon P. GBF1: A novel Golgi-associated BFA-resistant guanine nucleotide exchange factor that displays specificity for ADP-ribosylation factor 5. . PMID 10402461
- Schekman R, Orci L. Coat proteins and vesicle budding. . PMID 8599108
- Cukierman E, Huber I, Rotman M, Cassel D. The ARF1 GTPase-activating protein: zinc finger motif and Golgi complex localization. . PMID 8533093
- Lippincott-Schwartz J, Liu W. Insights into COPI coat assembly and function in living cells. . PMID 16956762
- Yang JS, Lee SY, Gao M, Bourgoin S, Randazzo PA, Premont RT, Hsu VW. ARFGAP1 promotes the formation of COPI vesicles, suggesting function as a component of the coat. . PMID 12379802
- Bigay J, Gounon P, Robineau S, Antonny B. Lipid packing sensed by ArfGAP1 couples COPI coat disassembly to membrane bilayer curvature. . PMID 14654841
- Liu W, Duden R, Phair RD, Lippincott-Schwartz J. ArfGAP1 dynamics and its role in COPI coat assembly on Golgi membranes of living cells. . PMID 15795316
- Seaman MN, Sowerby PJ, Robinson MS. Cytosolic and membrane-associated proteins involved in the recruitment of AP-1 adaptors onto the trans-Golgi network. . PMID 8810314
- Zhu Y, Traub LM, Kornfeld S. ADP-ribosylation factor 1 transiently activates high-affinity adaptor protein complex AP-1 binding sites on Golgi membranes. . PMID 9614177
- Hirst J, Lindsay MR, Robinson MS. GGAs: roles of the different domains and comparison with AP-1 and clathrin. . PMID 11694590
- Bryant NJ, Govers R, James DE. Regulated transport of the glucose transporter GLUT4. . PMID 11994746
- Borner GH, Harbour M, Hester S, Lilley KS, Robinson MS. Comparative proteomics of clathrin-coated vesicles. . PMID 17116749
- Musacchio A, Smith CJ, Roseman AM, Harrison SC, Kirchhausen T, Pearse BM. Functional organization of clathrin in coats: combining electron cryomicroscopy and X-ray crystallography. . PMID 10394364
- Maier O, Knoblich M, Westermann P. Dynamin II binds to the trans-Golgi network. . PMID 8670264
- Farsad K, Ringstad N, Takei K, Floyd SR, Rose K, De Camilli P. Generation of high curvature membranes mediated by direct endophilin bilayer interactions. . PMID 11604418
- Ungewickell E, Ungewickell H, Holstein SE, Lindner R, Prasad K, Barouch W, Martin B, Greene LE, Eisenberg E. Role of auxilin in uncoating clathrin-coated vesicles. . PMID 8524399
- Acton SL, Wong DH, Parham P, Brodsky FM, Jackson AP. Alteration of clathrin light chain expression by transfection and gene disruption. . PMID 8374173
- Lee DW, Zhao X, Zhang F, Eisenberg E, Greene LE. Depletion of GAK/auxilin 2 inhibits receptor-mediated endocytosis and recruitment of both clathrin and clathrin adaptors. . PMID 16155256
- Antonin W, Holroyd C, Fasshauer D, Pabst S, Von Mollard GF, Jahn R. A SNARE complex mediating fusion of late endosomes defines conserved properties of SNARE structure and function. . PMID 11101518
- Rao SK, Huynh C, Proux-Gillardeaux V, Galli T, Andrews NW. Identification of SNAREs involved in synaptotagmin VII-regulated lysosomal exocytosis. . PMID 14993220
- Stuchell MD, Garrus JE, Müller B, Stray KM, Ghaffarian S, McKinnon R, Kräusslich HG, Morham SG, Sundquist WI. The human endosomal sorting complex required for transport (ESCRT-I) and its role in HIV-1 budding. . PMID 15218037
- Clague MJ, Urbé S. Hrs function: viruses provide the clue. . PMID 14624836
- Langelier C, von Schwedler UK, Fisher RD, De Domenico I, White PL, Hill CP, Kaplan J, Ward D, Sundquist WI. Human ESCRT-II complex and its role in human immunodeficiency virus type 1 release. . PMID 16973552
- Bowers K, Piper SC, Edeling MA, Gray SR, Owen DJ, Lehner PJ, Luzio JP. Degradation of endocytosed epidermal growth factor and virally ubiquitinated major histocompatibility complex class I is independent of mammalian ESCRTII. . PMID 16371348
- Sachse M, Strous GJ, Klumperman J. ATPase-deficient hVPS4 impairs formation of internal endosomal vesicles and stabilizes bilayered clathrin coats on endosomal vacuoles. . PMID 15075231
- Scheuring S, Röhricht RA, Schöning-Burkhardt B, Beyer A, Müller S, Abts HF, Köhrer K. Mammalian cells express two VPS4 proteins both of which are involved in intracellular protein trafficking. . PMID 11563910
- Starcevic M, Dell'Angelica EC. Identification of snapin and three novel proteins (BLOS1, BLOS2, and BLOS3/reduced pigmentation) as subunits of biogenesis of lysosome-related organelles complex-1 (BLOC-1). . PMID 15102850